EC 1.13.11.15: 3,4-dihydroxyphenylacetate 2,3-dioxygenase (BRENDA) (part 2 of 2)
Reaction: 3,4-Dihydroxyphenylacetate + O2 = 2-hydroxy-5-carboxymethylmuconate semialdehyde

KM:
- Michaelis-Menten steady-state kinetics under air-saturated conditions. The rate determining steps of the PaDHPAO reaction at temperatures above and below 35°C may be different; Pseudomonas aeruginosa [Pornsuwan 2017]
- 0.0004 mM for 3,4-Dihydroxyphenylacetate (24°C, pH 7.5, mutant enzyme H200E); Brevibacterium fuscum [Groce 2005]
- 0.0034 mM for 3,4-Dihydroxyphenylacetate (32°C); Geobacillus stearothermophilus [Jamaluddin 1977]
- 0.0037 mM for 3,4-Dihydroxyphenylpropionic acid (32°C); Geobacillus stearothermophilus [Jamaluddin 1977]
- 0.004 mM for 3,4-Dihydroxyphenylacetate (28°C); Geobacillus stearothermophilus [Jamaluddin 1977]
- 0.0047 mM for 3,4-Dihydroxyphenylacetate (21°C); Geobacillus stearothermophilus [Jamaluddin 1977]
- 0.005 mM for 3,4-Dihydroxyphenylacetate (24°C, pH 7.5, mutant enzyme H200A); Brevibacterium fuscum [Groce 2005]
- 0.0058 mM for 3,4-Dihydroxyphenylacetate (38°C); Geobacillus stearothermophilus [Jamaluddin 1977]
- 0.0074 mM for 3,4-Dihydroxyphenylacetate (47°C); Geobacillus stearothermophilus [Jamaluddin 1977]
- 0.01 mM for 3,4-Dihydroxyphenylacetate (24°C, pH 7.5, mutant enzyme H20N); Brevibacterium fuscum [Groce 2005]
- 0.011 mM for 3,4-Dihydroxyphenylacetate (recombinant enzyme); Brevibacterium fuscum [Wang 1997]
- 0.012 mM for 3,4-Dihydroxyphenylacetate (23°C, pH 7.5, mutant enzyme H200A); Arthrobacter globiformis [Emerson 2005]
- 0.014 mM for 3,4-Dihydroxyphenylacetate (Mn-MndD); Arthrobacter globiformis [Emerson 2008]
- 0.015 mM for 3,4-Dihydroxyphenylacetate; Brevibacterium fuscum [Miller 1996]
- 0.015 mM for 3,4-Dihydroxyphenylacetate (Fe-MndD); Arthrobacter globiformis [Emerson 2008]
- 0.015 mM for 4-nitrocatechol (pH 7.5, 22°C); Brevibacterium fuscum [Groce 2004]
- 0.016 mM for 3,4-Dihydroxyphenylacetate; Escherichia coli [Roper 1990]
- 0.017 mM for 3,4-Dihydroxyphenylacetate (23°C, pH 7.5, mutant enzyme H200E); Arthrobacter globiformis [Emerson 2005]
- 0.018 mM for 3,4-Dihydroxyphenylacetate (23°C, pH 7.5, mutant enzyme H200Q); Arthrobacter globiformis [Emerson 2005]
- 0.021 mM for 3,4-Dihydroxyphenylacetate (23°C, pH 7.5, mutant enzyme H200N); Arthrobacter globiformis [Emerson 2005]
- 0.021 mM for 3,4-Dihydroxyphenylacetate (23°C, pH 7.5, wild-type enzyme); Arthrobacter globiformis [Emerson 2005]
- 0.025 mM for 3,4-Dihydroxyphenylacetate; Pseudomonas putida, Arthrobacter synephrinum [Lee 1977, Kutty 1977]
- 0.025 mM for 3,4-Dihydroxyphenylacetate (pH 7.5, 22°C); Brevibacterium fuscum [Groce 2004]
- 0.028 mM for 3,4-Dihydroxyphenylacetate (24°C, pH 7.5, mutant enzyme H200Q); Brevibacterium fuscum [Groce 2005]
- 0.03 mM for 3,4-Dihydroxyphenylacetate (24°C, pH 7.5, wild-type enzyme); Brevibacterium fuscum [Groce 2005]
- 0.031 mM for 3,4-Dihydroxyphenylacetate (24°C, pH 7.5, mutant enzyme H200F); Brevibacterium fuscum [Groce 2005]
- 0.031 mM for 3,4-Dihydroxyphenylacetate (Fe-HPCD); Brevibacterium fuscum [Emerson 2008]
- 0.035 mM for 3,4-Dihydroxyphenylacetate (Mn-HPCD); Brevibacterium fuscum [Emerson 2008]
- 0.035 mM for DL-3,4-dihydroxymandelic acid (32°C); Geobacillus stearothermophilus [Jamaluddin 1977]
- 0.037 mM for O2 (Fe-MndD); Arthrobacter globiformis [Emerson 2008]
- 0.05 mM for O2 (Mn-HPCD); Brevibacterium fuscum [Emerson 2008]
- 0.058 mM for 3,4-Dihydroxyphenylacetate (pH 7.5, 25°C, in presence of ascorbate); Pseudomonas aeruginosa [Pornsuwan 2017]
- 0.06 mM for O2; Brevibacterium fuscum [Miller 1996]
- 0.06 mM for O2 (Fe-HPCD); Brevibacterium fuscum [Emerson 2008]
- 0.062 mM for O2 (Mn-MndD); Arthrobacter globiformis [Emerson 2008]
- 0.067 mM for 3,4-Dihydroxyphenylacetate (pH 7.5, 25°C); Pseudomonas aeruginosa [Pornsuwan 2017]
- 0.074 mM for 3,4-dihydroxybenzoic acid; Klebsiella pneumoniae [Gibello 1994]
- 0.45 mM for 3,4-dihydroxybenzoic acid; Geobacillus stearothermophilus [Jamaluddin 1977]
- 0.5 mM for 3,4-dihydroxymandelate; Arthrobacter synephrinum [Kutty 1977]

kcat:
- turnover-numbers of recombinant wild-type enzyme and mutant enzyme; Brevibacterium fuscum [Wang 1997]
- 0.01 s-1 for 2,3-Dihydroxybenzoate (mutant H200F); Brevibacterium fuscum [Groce 2003]
- 0.02 s-1 for 2,3-Dihydroxybenzoate (wild-type); Brevibacterium fuscum [Groce 2003]
- 0.05 s-1 for 4-nitrocatechol (pH 7.5, 4°C); Brevibacterium fuscum [Groce 2004]
- 0.067 s-1 for 3,4-Dihydroxyphenylacetate (23°C, pH 7.5, mutant enzyme H200A); Arthrobacter globiformis [Emerson 2005]
- 0.12 s-1 for 3,4-Dihydroxyphenylacetate (mutant H200F); Brevibacterium fuscum [Groce 2003]
- 0.21 s-1 for 3,4-Dihydroxyphenylacetate (24°C, pH 7.5, mutant enzyme H200F); Brevibacterium fuscum [Groce 2005]
- 0.3 s-1 for 3,4-Dihydroxyphenylacetate (24°C, pH 7.5, mutant enzyme H200A); Brevibacterium fuscum [Groce 2005]
- 0.4 s-1 for 4-nitrocatechol (pH 7.5, 22°C); Brevibacterium fuscum [Groce 2004]
- 0.9 s-1 for 3,4-Dihydroxyphenylacetate (24°C, pH 7.5, mutant enzyme H200E); Brevibacterium fuscum [Groce 2005]
- 10 s-1 for 3,4-Dihydroxyphenylacetate (24°C, pH 7.5, wild-type enzyme); Brevibacterium fuscum [Groce 2005]
- 10 s-1 for 3,4-Dihydroxyphenylacetate (pH 7.5, 22°C); Brevibacterium fuscum [Groce 2004]
- 10 s-1 for 3,4-Dihydroxyphenylacetate (wild-type); Brevibacterium fuscum [Groce 2003]
- 2.67 s-1 for 3,4-Dihydroxyphenylacetate (23°C, pH 7.5, mutant enzyme H200N); Arthrobacter globiformis [Emerson 2005]
- 3 s-1 for 3,4-Dihydroxyphenylacetate (24°C, pH 7.5, mutant enzyme H20N); Brevibacterium fuscum [Groce 2005]
- 3.2 s-1 for 3,4-Dihydroxyphenylacetate (pH 7.5, 4°C); Brevibacterium fuscum [Groce 2004]
- 3.6 s-1 for 3,4-Dihydroxyphenylacetate (23°C, pH 7.5, mutant enzyme H200Q); Arthrobacter globiformis [Emerson 2005]
- 4 s-1 for 3,4-Dihydroxyphenylacetate (24°C, pH 7.5, mutant enzyme H200Q); Brevibacterium fuscum [Groce 2005]
- 4.6 s-1 for 3,4-Dihydroxyphenylacetate (23°C, pH 7.5, wild-type enzyme); Arthrobacter globiformis [Emerson 2005]
- 62.4 s-1 for 3,4-Dihydroxyphenylacetate (pH 7.5, 25°C); Pseudomonas aeruginosa [Pornsuwan 2017]
- 63.5 s-1 for 3,4-Dihydroxyphenylacetate (pH 7.5, 25°C, in presence of ascorbate); Pseudomonas aeruginosa [Pornsuwan 2017]

kcat/KM:
- 1100 mM-1 s-1 for 3,4-Dihydroxyphenylacetate (pH 7.5, 25°C, in presence of ascorbate); Pseudomonas aeruginosa [Pornsuwan 2017]
- 900 mM-1 s-1 for 3,4-Dihydroxyphenylacetate (pH 7.5, 25°C); Pseudomonas aeruginosa [Pornsuwan 2017]

Specific activity:
- 0.01 µmol/min/mg; Arthrobacter globiformis [Boldt 1997]
- 0.25 µmol/min/mg; Geobacillus stearothermophilus [Jamaluddin 1977]
- 100 µmol/min/mg; Escherichia coli [Roper 1990]
- 102 µmol/min/mg; Klebsiella pneumoniae [Gibello 1994]
- 2.51 µmol/min/mg; Arthrobacter synephrinum [Kutty 1977]
- 44.3 µmol/min/mg (purified recombinant enzyme, pH 7.5, 25°C); Pseudomonas aeruginosa [Pornsuwan 2017]
- 6.2 µmol/min/mg (recombinant enzyme); Brevibacterium fuscum [Wang 1997]

Function:
- proposed mechanism for homoprotocatechuate binding to homoprotocatechuate 2,3-dioxygenase, substrate binding structure and thermodynamics, isothermal titration calorimetry analysis, overview; Brevibacterium fuscum [Henderson 2012]
- reaction mechanism and intermediate formation, Mössbauer spectral analysis of wild-type and Y257F mutant enzymes, detailed overview. Residue His200 is positioned to interact with both the substrate C4-OH substituent and the bound oxygen. It plays many roles including that of an acid-base catalyst to promote the Criegee rearrangement chemistry; Brevibacterium fuscum [Mbughuni 2012]
- the enzyme requires Fe2+ for catalysis, but Mn2+ can be substituted (MnHPCD) with essentially no change in the steady-state kinetic parameters, spectral analysis, overview; Brevibacterium fuscum [Hayden 2013]
- evolution (the enzyme PaDHPAO likely belongs to the mononuclear non-heme metal-containing 2-His-1-carboxylate facial triad enzyme superfamily); Pseudomonas aeruginosa [Pornsuwan 2017]
- malfunction (In mutant Y257F, steps of the catalytic cycle are slowed by as much as 100fold by the mutation compared to the wild-type enzyme due to failure of mutant Y257F to facilitate the observed distortion of the bound 3,4-dihydroxyphenylacetate that is proposed to promote transfer of one electron to O2, Steady-state and transient kinetic analyses); Brevibacterium fuscum [Mbughuni 2012]
- metabolism (the catalytic reaction with substrate 4-nitrocatechol is comprised of four steps: (1) A dioxygen attacks the aromatic ring to produce an alkylperoxo species. (2) O-O bond cleavage and the formation of an epoxide species occur. (3) A seven-membered O-heterocyclic compound is generated by the extinction of the epoxy structure. (4) The seven-membered ring undergoes ring opening to form the final product (C2-C3 cleavage product). The effective free energy barrier of the catalytic reaction of the system is 26.2 kcal/mol); Brevibacterium fuscum [Tu 2020]

Expression:
- induction of fumarylacetoacetate hydrolase HmgB in Burkholderia xenovorans LB400 during growth on hydroxyphenylacetates; Paraburkholderia xenovorans [Mendez 2011]
- up-regulated (LB400 cells grown with 3-hydroxyphenylacetate and 4-hydroxyphenylacetate both show induction of the homoprotocatechuate pathway, they degrade homoprotocatechuate and show homoprotocatechuate 2,3-dioxygenase activity. The hmgA1 gene is upregulated by 3-hydroxyphenylacetate in strain LB400. The expression of the hpaD gene, encoding HPC 2,3-dioxygenase, is induced in 3-hydroxyphenylacetate and 4-hydroxyphenylacetate grown-cells); Paraburkholderia xenovorans [Mendez 2011]

Source tissue:
- culture condition:3-hydroxyphenylacetate-grown cell; Paraburkholderia xenovorans [Mendez 2011]
- culture condition:4-hydroxyphenylacetate-grown cell; Paraburkholderia xenovorans [Mendez 2011]
- culture condition:p-hydroxyphenylacetic acid-grown cell; Pseudomonas putida [Adachi 1964]

Variants:
- small model including only the most relevant parts of the residues, H155, H214, E267, Y257, directyl coordinated to Fe(II); model insufficient for a proper modeling of the enzymatic reaction; Brevibacterium fuscum [Georgiev 2008]
- triple mutant in which the three gaps in the sequence are removed does not show a significant change in metal content; Brevibacterium fuscum [Wang 1997]
- E266Q (specific activity is less than 0.1% of that of the wild-type enzyme, binds 33% of the wild-type level of manganese); Arthrobacter globiformis [Boldt 1997]
- H155A (specific activity is less than 0.1% of that of the wild-type enzyme, binds 0.4% of the wild-type level of manganese); Arthrobacter globiformis [Boldt 1997]
- H200A (KM-value for 3,4-dihydroxyphenylacetate is 1.75fold lower than wild-type value, kcat for 3,4-dihydroxyphenylacetate is 69fold lower than wild-type value); Arthrobacter globiformis [Emerson 2005]
- H200A (Km-value for 3,4-dihydroxyphenylacetate is 6fold lower than wild-type value, kcat for 3,4-dihydroxyphenylacetate is 33.3fold lower than wild-type value); Brevibacterium fuscum [Groce 2005]
- H200E (KM-value for 3,4-dihydroxyphenylacetate is 1.2fold lower than wild-type value, kcat for 3,4-dihydroxyphenylacetate is more than 276fold lower than wild-type value, Mn content per monomer is 2fold lower than in wild-type enzyme); Arthrobacter globiformis [Emerson 2005]
- H200E (Km-value for 3,4-dihydroxyphenylacetate is 75fold lower than wild-type value, kcat for 3,4-dihydroxyphenylacetate is 11.1fold lower than wild-type value); Brevibacterium fuscum [Groce 2005]
- H200F (Km-value for 3,4-dihydroxyphenylacetate is similar to wild-type value, kcat for 3,4-dihydroxyphenylacetate is 47.6fold lower than wild-type value); Brevibacterium fuscum [Groce 2005]
- H200F (switch of reaction from extradiol to intradiol cleavage for substrate 2,3-dihydroxybenzoate); Brevibacterium fuscum [Groce 2003]
- H200N (KM-value for 3,4-dihydroxyphenylacetate is identical to wild-type value, kcat for 3,4-dihydroxyphenylacetate is 1.73fold lower than wild-type value, Mn content per monomer is 65% of wild-type value); Arthrobacter globiformis [Emerson 2005]
- H200N (Km-value for 3,4-dihydroxyphenylacetate is 3fold lower than wild-type value, kcat for 3,4-dihydroxyphenylacetate is 3.33fold lower than wild-type value); Brevibacterium fuscum [Groce 2005]
- H200N (active site mutant); Brevibacterium fuscum [Mbughuni 2010]
- H200N (site-directed mutagenesis, catalytic reaction intermediate formation in the mutant differs from the wild-type enzyme, Mössbauer spectral analysis, overview); Brevibacterium fuscum [Mbughuni 2011]
- H200N (variant employs a C4 (para-carbon) pathway to produce a C4-C5 cleavage product); Brevibacterium fuscum [Tu 2020]
- H200Q (KM-value for 3,4-dihydroxyphenylacetate is 1.2fold lower than wild-type value, kcat for 3,4-dihydroxyphenylacetate is 1.3fold lower than wild-type value); Arthrobacter globiformis [Emerson 2005]
- H200Q (Km-value for 3,4-dihydroxyphenylacetate is similar to wild-type value, kcat for 3,4-dihydroxyphenylacetate is 2.5fold lower than wild-type value); Brevibacterium fuscum [Groce 2005]
- H214A (specific activity is less than 0.1% of that of the wild-type enzyme, binds 1.8% of the wild-type level of manganese); Arthrobacter globiformis [Boldt 1997]
- H42A (97% of wild-type activity at 18°C, 30% of wild-type activity at 37°C); Arthrobacter globiformis [Boldt 1997]
- Y257F (site-directed mutagenesis, changes in kinetics for Y257F variant can be attributed to the loss of interactions between substrate and Tyr257, substrate binding structures compared to the wild-type enzyme, overview); Brevibacterium fuscum [Kovaleva 2012]
- Y257F (site-directed mutagenesis, the two reaction intermediates formed with the mutant enzyme differ from that of the the wild-type enzyme, substrate binds tightly to Y257F, the intense Mössbauer spectrum of suggests the intermediate is most likely an HPCA quinone-FeII-(hydro)peroxo species. Steady-state and transient kinetic analyses show that steps of the catalytic cycle are slowed by as much as 100fold by the mutation due to failure of Y257F to facilitate the observed distortion of the bound HPCA that is proposed to promote transfer of one electron to O2, Mössbauer spectral analysis, overview); Brevibacterium fuscum [Mbughuni 2012]

Subunits:
- x * 31000, SDS-PAGE; Pseudomonas putida [Lee 1977]
- x * 33000-35000; Geobacillus stearothermophilus [Jamaluddin 1977]
- hexamer (6 * 42500, or 42500, SDS-PAGE); Brevibacterium fuscum [Miller 1996]
- homotetramer (4 * 30000, recombinant enzyme, SDS-PAGE); Pseudomonas aeruginosa [Pornsuwan 2017]
- homotetramer (crystallization data); Arthrobacter globiformis, Brevibacterium fuscum [Vetting 2004]
- homotetramer (identical subunits possess distinct dioxygen tunnels); Brevibacterium fuscum [Xu 2009a]
- homotetramer (nominally identical subunits contain distinct O2 affinity diffusion pathways); Brevibacterium fuscum [Xu 2009b]
- tetramer (4 * 25500, SDS-PAGE); Klebsiella pneumoniae [Gibello 1994]
- tetramer (4 * 35000, SDS-PAGE); Pseudomonas putida [Ono-Kamimoto 1973, Ono-Kamimoto 1974]
- tetramer (4 * 36000, SDS-PAGE); Brevibacillus brevis [Que 1981]
- tetramer (4 * 42500, or 6 * 42500, SDS-PAGE); Brevibacterium fuscum [Miller 1996]

Molecular weight:
- 102000 Da (gel filtration); Klebsiella pneumoniae [Gibello 1994]
- 106000 Da (gel filtration); Geobacillus stearothermophilus [Jamaluddin 1977]
- 112200 Da (recombinant enzyme, gel filtration); Pseudomonas aeruginosa [Pornsuwan 2017]
- 120000 Da (equilibrium sedimentation); Brevibacillus brevis [Que 1981]
- 138000 Da (gel filtration); Pseudomonas putida [Ono-Kamimoto 1973]
- 140000 Da (gel filtration); Brevibacillus brevis [Que 1981]
- 220000 Da (equilibrium sedimentation); Brevibacterium fuscum [Miller 1996]
- 25500 Da (4 * 25500, SDS-PAGE); Klebsiella pneumoniae [Gibello 1994]
- 282000 Da (gel filtration); Arthrobacter synephrinum [Kutty 1977]
- 31000 Da (x * 31000, SDS-PAGE); Pseudomonas putida [Lee 1977]
- 33000 Da (gel filtration); Escherichia coli [Roper 1990]
- 35000 Da (4 * 35000, SDS-PAGE); Pseudomonas putida [Ono-Kamimoto 1973, Ono-Kamimoto 1974]
- 36000 Da (4 * 36000, SDS-PAGE); Brevibacillus brevis [Que 1981]
- 42500 Da (4 * 42500, or 6 * 42500, SDS-PAGE); Brevibacterium fuscum [Miller 1996]
- 42500 Da (6 * 42500, or 42500, SDS-PAGE); Brevibacterium fuscum [Miller 1996]

pH optimum:
- 5.5-7.5 (assay at); Brevibacterium fuscum [Mbughuni 2012]
- 6.9 (substrate 4-nitrocatechol); Brevibacterium fuscum [Groce 2004]
- 7 (assay at); Paraburkholderia xenovorans [Mendez 2011]
- 7-8 (mutant enzyme H200N and H200Q); Arthrobacter globiformis [Emerson 2005]
- 7.2; Arthrobacter synephrinum [Kutty 1977]
- 7.2-7.8; Escherichia coli [Roper 1990]
- 7.5; Klebsiella pneumoniae, Pseudomonas aeruginosa [Gibello 1994, Pornsuwan 2017]
- 7.5 (assay at); Brevibacterium fuscum [Mbughuni 2011]
- 7.8 (assay at); Arthrobacter globiformis, Brevibacterium fuscum [Emerson 2008, Hayden 2013]
- 8; Brevibacillus brevis [Que 1981]
- 8-9 (wild-type enzyme); Arthrobacter globiformis [Emerson 2005]
- 8.4 (substrate 3,4-dihydroxyphenylacetate); Brevibacterium fuscum [Groce 2004]
- 8.4-8.7; Geobacillus stearothermophilus [Jamaluddin 1977]
- 8.5; Brevibacterium fuscum [Miller 1996]
- 8.5 (recombinant wild-type enzyme and mutant enzyme); Brevibacterium fuscum [Wang 1997]

pH range:
- 5.5-9.5 (activity range, profile overview. pH-rate profile of enzyme PaDHPAO reaction shows a bell-shaped plot that exhibits a maximum activity at pH 7.5 with two pKa values of pH 6.5 and pH 8.9); Pseudomonas aeruginosa [Pornsuwan 2017]
- 7.1-9.3 (78% of maximal activity at pH 7.1 and 9.3); Geobacillus stearothermophilus [Jamaluddin 1977]

Temperature optimum:
- 22 °C (assay at room temperature); Brevibacterium fuscum [Mbughuni 2011]
- 23 °C (assay at); Arthrobacter globiformis, Brevibacterium fuscum [Emerson 2008]
- 30 °C; Klebsiella pneumoniae [Gibello 1994]
- 30 °C (assay at); Paraburkholderia xenovorans [Mendez 2011]
- 4-22 °C (assay at 4°C or 22°C); Brevibacterium fuscum [Mbughuni 2012]
- 50 °C; Arthrobacter synephrinum [Kutty 1977]
- 55 °C; Pseudomonas aeruginosa [Pornsuwan 2017]
- 57 °C (at pH 8.2); Geobacillus stearothermophilus [Jamaluddin 1977]

Temperature range:
- 40-64 °C (40°C: about 40% of maximal activity, 64°C: about 75% of maximal activity); Geobacillus stearothermophilus [Jamaluddin 1977]
- 5-70 °C (activity range, profile overview. The enzyme activity increases as temperature increases up to 55°C and then decreases at higher temperatures. The rate determining steps of the PaDHPAO reaction at temperatures above and below 35°C may be different); Pseudomonas aeruginosa [Pornsuwan 2017]

pH stability:
- 7 (most stable at); Brevibacillus brevis [Que 1981]
- 7.5 (maximal stability at); Klebsiella pneumoniae [Gibello 1994]

Thermal stability:
- pH 7.5, 0.1 M sodium potassium phosphate, 1 mM DTT, complete loss of activity after 48 h; Klebsiella pneumoniae [Gibello 1994]
- 40 °C (half-life: 13 min); Klebsiella pneumoniae [Gibello 1994]
- 50 °C (30 min, stable); Arthrobacter synephrinum [Kutty 1977]
- 55 °C (5 min, stable); Arthrobacter sp. [Blakley 1977]
- 63 °C (2 h, 5% loss of activity); Geobacillus stearothermophilus [Jamaluddin 1977]
- 88 °C (10 min, 50% loss of activity); Geobacillus stearothermophilus [Jamaluddin 1977]

Stability:
- dialysis against buffer for several hours at 0°C, no appreciable loss of activity; Arthrobacter sp. [Blakley 1977]
- Fe-HPCD stable in air for at least several days; Brevibacterium fuscum [Emerson 2008]
- inactivation by 6 M guanidine hydrochloride; Arthrobacter synephrinum [Kutty 1977]
- stabilization in presence of low concentrations of acetone or ethanol; Pseudomonas putida [Nozaki 1974]

Storage:
- 10°C, lyophilized preparations of the enzyme, 8 months, stable; Arthrobacter sp. [Blakley 1977]
- room temperature, little loss of activity after 3 months; Geobacillus stearothermophilus [Jamaluddin 1977]

Crystal structure:
- crystallizations of wild-type FeHPCD and mutant Y257F with bound substrates 3,4-dihydroxyphenylacetate and 4-nitrocatechol, hanging drop vapour diffusion method, in either 13% PEG 6000, 0.1 M calcium chloride, 0.1 M Tris-HCl, pH 6.5-7.4 or in 18% PEG 8000, 0.1 M calcium acetate, 0.1 M sodium cacodylate, pH 6.5, at 20°C, cryoprotectant solution containing either 20-25% PEG400 or 20% glycerol in the mother liquor solution, X-ray diffraction structure determination and analysis at 1.50-1.60 A resolution; Brevibacterium fuscum [Kovaleva 2012]
- molecular docking of metsulfuron-methyl and chlorsulfon; Brevibacterium fuscum, Arthrobacter globiformis [Bauri 2022]
- X-ray; Brevibacterium fuscum, Arthrobacter globiformis [Xu 2009a, Emerson 2008]

Cloning:
- expression in Escherichia coli BL21; Brevibacterium fuscum [Emerson 2008]
- expression in Escherichia coli DH5alpha; Arthrobacter globiformis [Emerson 2008]
- gene dhpao, DNA and amino acid sequence determination and analysis, sequence comparisons, recombinant expression in Escherichia coli strain BL21 (DE3); Pseudomonas aeruginosa [Pornsuwan 2017]
- gene hpaD, gene cluster hpaG1G2EDFHI encodes the homoprotocatechuate pathway is located at C2 in strain LB400 genome, quantitative expression analysis; Paraburkholderia xenovorans [Mendez 2011]
- overexpression in Escherichia coli; Brevibacterium fuscum [Wang 1997]
- recombinant expression of wild-type and mutant Y257F enzymes; Brevibacterium fuscum [Mbughuni 2012]
- wild-type and mutant enzymes expressed in Escherichia coli; Brevibacterium fuscum [Groce 2005]

Purification:
- partial; Pseudomonas putida, Arthrobacter synephrinum [Adachi 1964, Kutty 1977]
- recombinant enzyme from Escherichia coli; Klebsiella pneumoniae [Gibello 1994]
- recombinant soluble enzyme 2.5fold from Escherichia coli strain BL21 (DE3) by anion exchange chromatography, ultrafiltration, hydrophobic interaction chromatography, ultrafiltration, and gel filtration; Pseudomonas aeruginosa [Pornsuwan 2017]
- recombinant wild-type and mutant Y257F enzymes by a procedure including anion exchange chromatography; Brevibacterium fuscum [Mbughuni 2012]
- wild-type and mutant enzymes; Arthrobacter globiformis [Boldt 1997]
- wild-type enzyme and H200 mutants; Arthrobacter globiformis [Emerson 2005]

Application:
- degradation (comparison of binding sites and affinities using substrates chlorsulfon and metsulfuron-methyl. Homoprotocatechuate 2,3-dioxygenase from Brevibacterium fuscum and Arthrobacter globiformis are more effective in binding than catechol 2,3-dioxygenase from Pseudomonas putida. B. fuscum and A. globiformis have more potential than P. putida to remediate chlorsulfuron and metsulfuronmethyl); Brevibacterium fuscum, Arthrobacter globiformis [Bauri 2022]

Names used:
- 2,3-HPCD; Brevibacterium fuscum [Groce 2005, Georgiev 2008, Mbughuni 2010]
- Bf 2,3-HPCD; Brevibacterium fuscum [Georgiev 2008]
- DHPAO; Pseudomonas aeruginosa [Pornsuwan 2017]
- Fe-HPCD (Fe(II) incorporated); Brevibacterium fuscum [Emerson 2008]
- Fe-MndD (Fe incorporated); Arthrobacter globiformis [Emerson 2008]
- FeHPCD; Brevibacterium fuscum [Mbughuni 2011, Mbughuni 2012, Kovaleva 2012, Hayden 2013]
- homoprotocatechuate 2,3 dioxygenase; Pseudomonas aeruginosa [Pornsuwan 2017]
- homoprotocatechuate 2,3-dioxygenase; Brevibacterium fuscum, Arthrobacter globiformis, Paraburkholderia xenovorans [Georgiev 2008, Xu 2009b, Emerson 2008, Mbughuni 2010, Mbughuni 2011, Mbughuni 2012, Kovaleva 2012, Henderson 2012, Hayden 2013, Mendez 2011]
- homoprotocatechuate 2,3-dioxygenase (involved in biodegradation of catechol); Brevibacterium fuscum [Xu 2009a]
- homoprotocatechuate dioxygenase; Brevibacterium fuscum [Georgiev 2008]
- HPC 2,3-dioxygenase; Paraburkholderia xenovorans [Mendez 2011]
- HPCA 2,3-dioxygenase; Brevibacterium fuscum [Georgiev 2008]
- HPCD; Brevibacterium fuscum, Pseudomonas aeruginosa [Henderson 2012, Pornsuwan 2017]
- Mn(II)-dependent 3,4-dihydroxyphenylacetate 2,3-dioxygenase; Arthrobacter globiformis [Emerson 2005]
- Mn-HPCD (Mn(II) incorporated); Brevibacterium fuscum [Emerson 2008]
- Mn-MndD (Mn(II) incorporated); Arthrobacter globiformis [Emerson 2008]
- MndD; Arthrobacter globiformis [Bauri 2022]
- MnHPCD; Brevibacterium fuscum [Mbughuni 2011, Hayden 2013]
- PaDHPAO; Pseudomonas aeruginosa [Pornsuwan 2017]

References:
[Blakley 1977] Blakley, E.R. The catabolism of L-tyrosine by an Arthrobacter sp. (1977), Can. J. Microbiol., 23, 1128-1139.
[Nozaki 1974] Nozaki, M. Nonheme iron dioxygenase (1974), Mol. Mech. Oxygen Activ. (Hayaishi, O., ed.) Academic Press, New York, , 135-165.
[Adachi 1964] Adachi, K.; Takeda, Y.; Senoh, S.; Kita, H. Metabolism of p-hydroxyphenylacetic acid in Pseudomonas ovalis (1964), Biochim. Biophys. Acta, 93, 483-493.
[Lee 1977] Lee, Y.L.; Dagley, S. Comparison of two dioxygenases from Pseudomonas putida (1977), J. Bacteriol., 131, 1016-1017.
[Roper 1990] Roper, D.I.; Cooper, R.A. Subcloning and nucleotide sequence of the 3,4-dihydroxyphenylacetate (homoprotocatechuate) 2,3-dioxygenase gene from Escherichia coli C (1990), FEBS Lett., 275, 53-57.
[Kutty 1977] Kutty, R.K.; Devi, N.A.; Veeraswamy, M.; Ramesh, S.; Rao, P.V.S. Degradation of (+/-)-synephrine by Arthrobacter synephrinum. Oxidation of 3,4-dihydroxyphenylacetate to 2-hydroxy-5-carboxymethyl-muconate semialdehyde (1977), Biochem. J., 167, 163-170.
[Que 1981] Que, L.; Widom, J.; Crawford, R.L. 3,4-Dihydroxyphenylacetate 2,3-dioxygenase. A manganese(II) dioxygenase from Bacillus brevis (1981), J. Biol. Chem., 256, 10941-10944.
[Jamaluddin 1977] Jamaluddin, M.P. Purification and properties of homoprotocatechuate 2,3-dioxygenase from Bacillus stearothermophilus (1977), J. Bacteriol., 129, 690-697.
[Ono-Kamimoto 1973] Ono-Kamimoto, M. Studies on 3,4-dihydroxyphenylacetate 2,3-dioxygenase. I. Role of iron, substrate binding, and some other properties (1973), J. Biochem., 74, 1049-1059.
[Ono-Kamimoto 1974] Ono-Kamimoto, M.; Senoh, S. Studies on 3,4-dihydroxyphenylacetate-2,3-dioxygenase. II. Role of sulfhydryl groups and subunit structure (1974), J. Biochem., 75, 321-331.
[Miller 1996] Miller, M.A.; Lipscomb, J.D. Homoprotocatechuate 2,3-dioxygenase from Brevibacterium fuscum. A dioxygenase with catalase activity (1996), J. Biol. Chem., 271, 5524-5535.
[Boldt 1997] Boldt, Y.R.; Whiting, A.K.; Wagner, M.L.; Sadowsky, M.J.; Que, L.Jr.; Wackett, L.P. Manganese(II) active site mutants of 3,4-dihydroxyphenylacetate 2,3-dioxygenase from Arthrobacter globiformis strain CM-2 (1997), Biochemistry, 36, 2147-2153.
[Wang 1997] Wang, Y.Z.; Lipscomb, J.D. Cloning, overexpression, and mutagenesis of the gene for homoprotocatechuate 2,3-dioxygenase from Brevibacterium fuscum (1997), Protein Expr. Purif., 10, 1-9.
[Gibello 1994] Gibello, A.; Ferrer, E.; Martin, M.; Garrido-Pertierra, A. 3,4-Dihydroxyphenylacetate 2,3-dioxygenase from Klebsiella pneumoniae, a Mg2+-containing dioxygenase involved in aromatic catabolism (1994), Biochem. J., 301, 145-150.
[Groce 2004] Groce, S.L.; Miller-Rodeberg, M.A.; Lipscomb, J.D. Single-turnover kinetics of homoprotocatechuate 2,3-dioxygenase (2004), Biochemistry, 43, 15141-15153.
[Groce 2003] Groce, S.L.; Lipscomb, J.D. Conversion of extradiol aromatic ring-cleaving homoprotocatechuate 2,3-dioxygenase into an intradiol cleaving enzyme (2003), J. Am. Chem. Soc., 125, 11780-11781.
[Vetting 2004] Vetting, M.W.; Wackett, L.P.; Que, L.Jr.; Lipscomb, J.D.; Ohlendorf, D.H. Crystallographic comparison of manganese- and iron-dependent homoprotocatechuate 2,3-dioxygenases (2004), J. Bacteriol., 186, 1945-1958.
[Groce 2005] Groce, S.L.; Lipscomb, J.D. Aromatic ring cleavage by homoprotocatechuate 2,3-dioxygenase: role of His200 in the kinetics of interconversion of reaction cycle intermediates (2005), Biochemistry, 44, 7175-7188.
[Emerson 2005] Emerson, J.P.; Wagner, M.L.; Reynolds, M.F.; Que, L.; Sadowsky, M.J.; Wackett, L.P. The role of histidine 200 in MndD, the Mn(II)-dependent 3,4-dihydroxyphenylacetate 2,3-dioxygenase from Arthrobacter globiformis CM-2, a site-directed mutagenesis study (2005), J. Biol. Inorg. Chem., 10, 751-760.
[Xu 2009a] Xu, L.; Zhao, W.; Wang, X. Finding molecular dioxygen tunnels in homoprotocatechuate 2,3-dioxygenase: implications for different reactivity of identical subunits (2009), Eur. Biophys. J., 39, 327-336.
[Georgiev 2008] Georgiev, V.; Borowski, T.; Blomberg, M.R.; Siegbahn, P.E. A comparison of the reaction mechanisms of iron- and manganese-containing 2,3-HPCD: an important spin transition for manganese (2008), J. Biol. Inorg. Chem., 13, 929-940.
[Xu 2009b] Xu, L.; Liu, X.; Zhao, W.; Wang, X. Locally enhanced sampling study of dioxygen diffusion pathways in homoprotocatechuate 2,3-dioxygenase (2009), J. Phys. Chem. B, 113, 13596-13603.
[Emerson 2008] Emerson, J.P.; Kovaleva, E.G.; Farquhar, E.R.; Lipscomb, J.D.; Que, L. Swapping metals in Fe- and Mn-dependent dioxygenases: evidence for oxygen activation without a change in metal redox state (2008), Proc. Natl. Acad. Sci. USA, 105, 7347-7352.
[Mbughuni 2010] Mbughuni, M.M.; Chakrabarti, M.; Hayden, J.A.; Bominaar, E.L.; Hendrich, M.P.; Muenck, E.; Lipscomb, J.D. Trapping and spectroscopic characterization of an FeIII-superoxo intermediate from a nonheme mononuclear iron-containing enzyme (2010), Proc. Natl. Acad. Sci. USA, 107, 16788-16793.
[Mbughuni 2011] Mbughuni, M.M.; Chakrabarti, M.; Hayden, J.A.; Meier, K.K.; Dalluge, J.J.; Hendrich, M.P.; Muenck, E.; Lipscomb, J.D. Oxy intermediates of homoprotocatechuate 2,3-dioxygenase: facile electron transfer between substrates (2011), Biochemistry, 50, 10262-10274.
[Mbughuni 2012] Mbughuni, M.M.; Meier, K.K.; Muenck, E.; Lipscomb, J.D Substrate-mediated oxygen activation by homoprotocatechuate 2,3-dioxygenase: intermediates formed by a tyrosine 257 variant (2012), Biochemistry, 51, 8743-8754.
[Kovaleva 2012] Kovaleva, E.G.; Lipscomb, J.D. Structural basis for the role of tyrosine 257 of homoprotocatechuate 2,3-dioxygenase in substrate and oxygen activation (2012), Biochemistry, 51, 8755-8763.
[Henderson 2012] Henderson, K.L.; Le, V.H.; Lewis, E.A.; Emerson, J.P. Exploring substrate binding in homoprotocatechuate 2,3-dioxygenase using isothermal titration calorimetry (2012), J. Biol. Inorg. Chem., 17, 991-994.
[Hayden 2013] Hayden, J.A.; Farquhar, E.R.; Que, L.; Lipscomb, J.D.; Hendrich, M.P. NO binding to Mn-substituted homoprotocatechuate 2,3-dioxygenase: relationship to O2 reactivity (2013), J. Biol. Inorg. Chem., 18, 717-728.
[Mendez 2011] Mendez, V.; Agullo, L.; Gonzalez, M.; Seeger, M. The homogentisate and homoprotocatechuate central pathways are involved in 3- and 4-hydroxyphenylacetate degradation by Burkholderia xenovorans LB400 (2011), PLoS ONE, 6, e17583.
[Pornsuwan 2017] Pornsuwan, S.; Maenpuen, S.; Kamutira, P.; Watthaisong, P.; Thotsaporn, K.; Tongsook, C.; Juttulapa, M.; Nijvipakul, S.; Chaiyen, P. 3,4-Dihydroxyphenylacetate 2,3-dioxygenase from Pseudomonas aeruginosa an Fe(II)-containing enzyme with fast turnover (2017), PLoS ONE, 12, e0171135 .
[Bauri 2022] Bauri, S.; Sen, M.; Das, R.; Mondal, S. In-silico investigation of the efficiency of microbial dioxygenases in degradation of sulfonylurea group herbicides (2022), Bioremediat. J., 26, 76-87 .
[Tu 2020] Tu, N.; Zhang, D.; Niu, X.; Du, C.; Zhang, L.; Xie, W.; Niu, X.; Liu, Y.; Li, Y. A novel concept for the biodegradation mechanism of dianionic catechol with homoprotocatechuate 2,3-dioxygenase A non-proton-assisted process (2020), Chemosphere, 246, 125796 .